UBR5, ubiquitin protein ligase E3 component n-recognin 5 (Macaca mulatta)

Lipid-related gene in the LIPID MAPS Proteome Database (LMP014989). Gene ID 707163. UniProt F7HEG3.

Alternate names: ubiquitin protein ligase E3 component n-recognin 5;
Map Location: chromosome:8
Similarity: Contains HECT (E6AP-type E3 ubiquitin-protein ligase) domain.
Similarity: Contains PABC domain.
KEGG pathways: Ubiquitin mediated proteolysis
GO function: ligase activity (IEA); RNA binding (IEA); ubiquitin-ubiquitin ligase activity (IEA); zinc ion binding (IEA)
GO process: cellular response to DNA damage stimulus (IEA); negative regulation of double-strand break repair (IEA); negative regulation of histone H2A K63-linked ubiquitination (IEA); positive regulation of canonical Wnt signaling pathway (IEA); positive regulation of catenin import into nucleus (IEA); positive regulation of protein import into nucleus, translocation (IEA); progesterone receptor signaling pathway (IEA); protein polyubiquitination (IEA)
GO component: membrane (IEA); nucleus (IEA)
Domains: E3 ubiquitin ligase EDD, ubiquitin-associated domain; HECT; Polyadenylate-binding protein/Hyperplastic disc protein; Regulator of chromosome condensation 1/beta-lactamase-inhibitor protein II; Zinc finger, N-recognin; Zinc finger, N-recognin, metazoa